Reaction: N-acetylneuraminate (MNXM1106046) + beta-D-Galactosyl-1,4-N-acetyl-beta-D-glucosaminyl-1,3-beta-D- galactosyl-1,4-beta-D-glucosylceramide (MNXM729631) = Neu5Ac-alpha2->6Gal-beta1->4GlcNAc-beta1->3Gal-beta1->4Glc-beta1->1'Cer (MNXM168682) + H2O (WATER)
Not balanced or not checked.
Compounds:
- N-acetylneuraminate (MNXM1106046; chebi:35418), C11H18NO9, charge -1, SMILES CC(=O)N[C@H]1[C@H]([C@H](O)[C@H](O)CO)OC(O)(C(=O)[O-])C[C@@H]1O
- beta-D-Galactosyl-1,4-N-acetyl-beta-D-glucosaminyl-1,3-beta-D- galactosyl-1,4-beta-D-glucosylceramide (MNXM729631; sabiorkM:7679), C45H79N2O23*, charge 0, SMILES [*]C(=O)NC(COC1OC(CO)C(OC2OC(CO)C(O)C(OC3OC(CO)C(OC4OC(CO)C(O)C(O)C4O)C(O)C3NC(C)=O)C2O)C(O)C1O)C(O)C=CCCCCCCCCCCCCC
- Neu5Ac-alpha2->6Gal-beta1->4GlcNAc-beta1->3Gal-beta1->4Glc-beta1->1'Cer (MNXM168682; sabiorkM:29386)
- H2O (WATER; mnx:WATER), H2O, charge 0, SMILES [H]O[H]

The same reaction in each source database:
- SABIO-RK: H2O + Neu5Ac-alpha2->6Gal-beta1->4GlcNAc-beta1->3Gal-beta1->4Glc-beta1->1'Cer = N-Acetylneuraminate + Gal-beta1->4GlcNAc-beta1->3Gal-beta1->4Glc-beta1->1'Cer

Names: exo-alpha-sialidase
EC numbers: 3.2.1.18 (exo-alpha-sialidase)
Source identifiers: SABIO-RK 13773
MetaNetX MNXR132321
